peptidyl-prolyl isomerase D
KEGG ortholog K05864
Symbol: PPID, CYPD
EC: 5.2.1.8

## Pathways
- Necroptosis (map04217)
- Cellular senescence (map04218)
- Alzheimer disease (map05010)
- Pathways of neurodegeneration - multiple diseases (map05022)
- Shigellosis (map05131)

## Functional classification
- KEGG Orthology (KO) > Brite Hierarchies > Protein families: genetic information processing > Chaperones and folding catalysts
- Enzymes > 5. Isomerases > 5.2  cis-trans-Isomerases > 5.2.1  cis-trans Isomerases (only sub-subclass identified to date) > 5.2.1.8  peptidylprolyl isomerase
- Chaperones and folding catalysts > Protein folding catalysts > Peptidyl prolyl isomerase > Cyclophilin

## Genes in model organisms
- Homo sapiens (human): PPID
- Mus musculus (house mouse): Ppid
- Drosophila melanogaster (fruit fly): Cyp40
- Saccharomyces cerevisiae (budding yeast): CPR7, CPR6
- Arabidopsis thaliana (thale cress): SQN
- Rattus norvegicus (rat): Ppid, Ppidl1
- Danio rerio (zebrafish): ppid
- Schizosaccharomyces pombe (fission yeast): wis2
- Oryza sativa japonica (Japanese rice): 4330806, 4340493

## Cross-references
- GO: 0003755

## References
- Kieffer LJ et al. Isolation and characterization of a 40-kDa cyclophilin-related protein. J Biol Chem 267:5503-7 (1992) PMID:1544925
